Lipopolysaccharides (part 30 of 46)
Homo sapiens, Comparative Toxicogenomics Database, MeSH D008070

- [S-(1,2-dichlorovinyl)cysteine affects the susceptibility to Lipopolysaccharides] which results in increased expression of OVOL1 mRNA (PMID 35811015)
- [S-(1,2-dichlorovinyl)cysteine co-treated with Lipopolysaccharides] results in decreased expression of OXCT2 mRNA (PMID 35811015)
- [S-(1,2-dichlorovinyl)cysteine affects the susceptibility to Lipopolysaccharides] which results in increased expression of OXCT2P1 mRNA (PMID 35811015)
- [S-(1,2-dichlorovinyl)cysteine affects the susceptibility to Lipopolysaccharides] which results in increased expression of OXTR mRNA (PMID 35811015)
- [S-(1,2-dichlorovinyl)cysteine co-treated with Lipopolysaccharides] results in increased expression of OXTR mRNA (PMID 35811015)
- [Resveratrol co-treated with Adenosine Triphosphate co-treated with Lipopolysaccharides] results in increased expression of P2RX4 mRNA (PMID 24149798)
- [Resveratrol co-treated with Adenosine Triphosphate co-treated with Lipopolysaccharides] results in increased expression of P2RX4 protein (PMID 24149798)
- [S-(1,2-dichlorovinyl)cysteine co-treated with Lipopolysaccharides] results in decreased expression of P2RX5 mRNA (PMID 35811015)
- [S-(1,2-dichlorovinyl)cysteine affects the susceptibility to Lipopolysaccharides] which results in increased expression of P2RX6P mRNA (PMID 35811015)
- [Adenosine Triphosphate co-treated with Lipopolysaccharides] results in increased expression of P2RX7 mRNA (PMID 24149798)
- [Adenosine Triphosphate co-treated with Lipopolysaccharides] results in increased expression of P2RX7 protein (PMID 24149798)
- Resveratrol inhibits the reaction [[Adenosine Triphosphate co-treated with Lipopolysaccharides] results in increased expression of P2RX7 mRNA] (PMID 24149798)
- Resveratrol inhibits the reaction [[Adenosine Triphosphate co-treated with Lipopolysaccharides] results in increased expression of P2RX7 protein] (PMID 24149798)
- [S-(1,2-dichlorovinyl)cysteine co-treated with Lipopolysaccharides] results in increased expression of P2RX7 mRNA (PMID 35811015)
- S-(1,2-dichlorovinyl)cysteine inhibits the reaction [Lipopolysaccharides results in increased expression of P2RX7 mRNA] (PMID 35811015)
- [S-(1,2-dichlorovinyl)cysteine affects the susceptibility to Lipopolysaccharides] which results in increased expression of P2RY1 mRNA (PMID 35811015)
- [S-(1,2-dichlorovinyl)cysteine affects the susceptibility to Lipopolysaccharides] which results in increased expression of P2RY12 mRNA (PMID 35811015)
- [S-(1,2-dichlorovinyl)cysteine co-treated with Lipopolysaccharides] results in decreased expression of P2RY12 mRNA (PMID 35811015)
- [S-(1,2-dichlorovinyl)cysteine affects the susceptibility to Lipopolysaccharides] which results in increased expression of P2RY14 mRNA (PMID 35811015)
- [S-(1,2-dichlorovinyl)cysteine co-treated with Lipopolysaccharides] results in decreased expression of P2RY14 mRNA (PMID 35811015)
- S-(1,2-dichlorovinyl)cysteine inhibits the reaction [Lipopolysaccharides results in increased expression of P3H2 mRNA] (PMID 35811015)
- [S-(1,2-dichlorovinyl)cysteine affects the susceptibility to Lipopolysaccharides] which results in increased expression of P3H2-AS1 mRNA (PMID 35811015)
- [S-(1,2-dichlorovinyl)cysteine co-treated with Lipopolysaccharides] results in decreased expression of PABPC4L mRNA (PMID 35811015)
- [S-(1,2-dichlorovinyl)cysteine affects the susceptibility to Lipopolysaccharides] which results in increased expression of PACSIN2 mRNA (PMID 35811015)
- [S-(1,2-dichlorovinyl)cysteine co-treated with Lipopolysaccharides] results in decreased expression of PACSIN3 mRNA (PMID 35811015)
- [S-(1,2-dichlorovinyl)cysteine affects the susceptibility to Lipopolysaccharides] which results in increased expression of PADI2 mRNA (PMID 35811015)
- [S-(1,2-dichlorovinyl)cysteine co-treated with Lipopolysaccharides] results in decreased expression of PADI2 mRNA (PMID 35811015)
- [S-(1,2-dichlorovinyl)cysteine affects the susceptibility to Lipopolysaccharides] which results in increased expression of PAG1 mRNA (PMID 35811015)
- [S-(1,2-dichlorovinyl)cysteine affects the susceptibility to Lipopolysaccharides] which results in increased expression of PAIP2B mRNA (PMID 35811015)
- [S-(1,2-dichlorovinyl)cysteine affects the susceptibility to Lipopolysaccharides] which results in increased expression of PAK3 mRNA (PMID 35811015)
- [S-(1,2-dichlorovinyl)cysteine affects the susceptibility to Lipopolysaccharides] which results in increased expression of PAK5 mRNA (PMID 35811015)
- [S-(1,2-dichlorovinyl)cysteine co-treated with Lipopolysaccharides] results in decreased expression of PAK5 mRNA (PMID 35811015)
- [S-(1,2-dichlorovinyl)cysteine affects the susceptibility to Lipopolysaccharides] which results in increased expression of PALD1 mRNA (PMID 35811015)
- [S-(1,2-dichlorovinyl)cysteine co-treated with Lipopolysaccharides] results in decreased expression of PALD1 mRNA (PMID 35811015)
- [S-(1,2-dichlorovinyl)cysteine co-treated with Lipopolysaccharides] results in decreased expression of PALM2AKAP2 mRNA (PMID 35811015)
- [S-(1,2-dichlorovinyl)cysteine affects the susceptibility to Lipopolysaccharides] which results in increased expression of PANX2 mRNA (PMID 35811015)
- [S-(1,2-dichlorovinyl)cysteine co-treated with Lipopolysaccharides] results in increased expression of PANX2 mRNA (PMID 35811015)
- [S-(1,2-dichlorovinyl)cysteine co-treated with Lipopolysaccharides] results in increased expression of PANX3 mRNA (PMID 35811015)
- [S-(1,2-dichlorovinyl)cysteine co-treated with Lipopolysaccharides] results in decreased expression of PAPSS1 mRNA (PMID 35811015)
- [S-(1,2-dichlorovinyl)cysteine affects the susceptibility to Lipopolysaccharides] which results in increased expression of PAQR4 mRNA (PMID 35811015)
- [S-(1,2-dichlorovinyl)cysteine co-treated with Lipopolysaccharides] results in decreased expression of PAQR4 mRNA (PMID 35811015)
- [S-(1,2-dichlorovinyl)cysteine co-treated with Lipopolysaccharides] results in decreased expression of PAQR5 mRNA (PMID 35811015)
- [S-(1,2-dichlorovinyl)cysteine affects the susceptibility to Lipopolysaccharides] which results in increased expression of PAQR8 mRNA (PMID 35811015)
- [S-(1,2-dichlorovinyl)cysteine co-treated with Lipopolysaccharides] results in increased expression of PAQR9-AS1 mRNA (PMID 35811015)
- [S-(1,2-dichlorovinyl)cysteine affects the susceptibility to Lipopolysaccharides] which results in increased expression of PARAL1 mRNA (PMID 35811015)
- [S-(1,2-dichlorovinyl)cysteine co-treated with Lipopolysaccharides] results in increased expression of PARAL1 mRNA (PMID 35811015)
- [S-(1,2-dichlorovinyl)cysteine affects the susceptibility to Lipopolysaccharides] which results in increased expression of PARD6A mRNA (PMID 35811015)
- [Lipopolysaccharides co-treated with Resveratrol] results in increased expression of PARM1 mRNA (PMID 26667767)
- [S-(1,2-dichlorovinyl)cysteine affects the susceptibility to Lipopolysaccharides] which results in increased expression of PARP14 mRNA (PMID 35811015)
- [S-(1,2-dichlorovinyl)cysteine affects the susceptibility to Lipopolysaccharides] which results in increased expression of PARP9 mRNA (PMID 35811015)
- [S-(1,2-dichlorovinyl)cysteine affects the susceptibility to Lipopolysaccharides] which results in increased expression of PAWR mRNA (PMID 35811015)
- [S-(1,2-dichlorovinyl)cysteine affects the susceptibility to Lipopolysaccharides] which results in increased expression of PAX3 mRNA (PMID 35811015)
- [S-(1,2-dichlorovinyl)cysteine co-treated with Lipopolysaccharides] results in increased expression of PAX3 mRNA (PMID 35811015)
- S-(1,2-dichlorovinyl)cysteine inhibits the reaction [Lipopolysaccharides results in increased expression of PAX5 mRNA] (PMID 35811015)
- [S-(1,2-dichlorovinyl)cysteine affects the susceptibility to Lipopolysaccharides] which results in increased expression of PAX6 mRNA (PMID 35811015)
- [S-(1,2-dichlorovinyl)cysteine co-treated with Lipopolysaccharides] results in increased expression of PAX6 mRNA (PMID 35811015)
- Plant Extracts affects the reaction [Lipopolysaccharides affects the expression of PBK mRNA] (PMID 28070326)
- [S-(1,2-dichlorovinyl)cysteine co-treated with Lipopolysaccharides] results in decreased expression of PBK mRNA (PMID 35811015)
- [S-(1,2-dichlorovinyl)cysteine affects the susceptibility to Lipopolysaccharides] which results in increased expression of PBX4 mRNA (PMID 35811015)
- [S-(1,2-dichlorovinyl)cysteine co-treated with Lipopolysaccharides] results in decreased expression of PC mRNA (PMID 35811015)
- [S-(1,2-dichlorovinyl)cysteine affects the susceptibility to Lipopolysaccharides] which results in increased expression of PCDH1 mRNA (PMID 35811015)
- [S-(1,2-dichlorovinyl)cysteine co-treated with Lipopolysaccharides] results in decreased expression of PCDH1 mRNA (PMID 35811015)
- [S-(1,2-dichlorovinyl)cysteine co-treated with Lipopolysaccharides] results in increased expression of PCDH10 mRNA (PMID 35811015)
- [S-(1,2-dichlorovinyl)cysteine co-treated with Lipopolysaccharides] results in increased expression of PCDH11Y mRNA (PMID 35811015)
- [S-(1,2-dichlorovinyl)cysteine affects the susceptibility to Lipopolysaccharides] which results in increased expression of PCDH17 mRNA (PMID 35811015)
- [S-(1,2-dichlorovinyl)cysteine co-treated with Lipopolysaccharides] results in increased expression of PCDH17 mRNA (PMID 35811015)
- [S-(1,2-dichlorovinyl)cysteine affects the susceptibility to Lipopolysaccharides] which results in increased expression of PCDH18 mRNA (PMID 35811015)
- [S-(1,2-dichlorovinyl)cysteine affects the susceptibility to Lipopolysaccharides] which results in increased expression of PCDHB16 mRNA (PMID 35811015)
- S-(1,2-dichlorovinyl)cysteine inhibits the reaction [Lipopolysaccharides results in decreased expression of PCDHB17P mRNA] (PMID 35811015)
- [S-(1,2-dichlorovinyl)cysteine affects the susceptibility to Lipopolysaccharides] which results in increased expression of PCDHB8 mRNA (PMID 35811015)
- S-(1,2-dichlorovinyl)cysteine inhibits the reaction [Lipopolysaccharides results in decreased expression of PCDHGA3 mRNA] (PMID 35811015)
- S-(1,2-dichlorovinyl)cysteine inhibits the reaction [Lipopolysaccharides results in decreased expression of PCDHGA4 mRNA] (PMID 35811015)
- [S-(1,2-dichlorovinyl)cysteine co-treated with Lipopolysaccharides] results in increased expression of PCDHGA7 mRNA (PMID 35811015)
- [S-(1,2-dichlorovinyl)cysteine affects the susceptibility to Lipopolysaccharides] which results in increased expression of PCDHGB3 mRNA (PMID 35811015)
- S-(1,2-dichlorovinyl)cysteine inhibits the reaction [Lipopolysaccharides results in decreased expression of PCDHGB6 mRNA] (PMID 35811015)
- [S-(1,2-dichlorovinyl)cysteine co-treated with Lipopolysaccharides] results in decreased expression of PCED1B mRNA (PMID 35811015)
- [S-(1,2-dichlorovinyl)cysteine affects the susceptibility to Lipopolysaccharides] which results in increased expression of PCGF5 mRNA (PMID 35811015)
- [S-(1,2-dichlorovinyl)cysteine affects the susceptibility to Lipopolysaccharides] which results in increased expression of PCM1 mRNA (PMID 35811015)
- [S-(1,2-dichlorovinyl)cysteine co-treated with Lipopolysaccharides] results in decreased expression of PCM1 mRNA (PMID 35811015)
- [S-(1,2-dichlorovinyl)cysteine co-treated with Lipopolysaccharides] results in increased expression of PCNPP3 mRNA (PMID 35811015)
- [S-(1,2-dichlorovinyl)cysteine co-treated with Lipopolysaccharides] results in decreased expression of PCSK1 mRNA (PMID 35811015)
- [S-(1,2-dichlorovinyl)cysteine affects the susceptibility to Lipopolysaccharides] which results in increased expression of PCYOX1 mRNA (PMID 35811015)
- [S-(1,2-dichlorovinyl)cysteine co-treated with Lipopolysaccharides] results in increased expression of PCYT1B mRNA (PMID 35811015)
- S-(1,2-dichlorovinyl)cysteine inhibits the reaction [Lipopolysaccharides results in increased expression of PDCD1 mRNA] (PMID 35811015)
- Cisplatin inhibits the reaction [[TNF co-treated with Lipopolysaccharides] results in increased expression of PDCD1LG2] (PMID 21765211)
- Oxycodone inhibits the reaction [Lipopolysaccharides results in increased expression of PDCD4 protein] (PMID 39358233)
- [S-(1,2-dichlorovinyl)cysteine affects the susceptibility to Lipopolysaccharides] which results in increased expression of PDCL3P4 mRNA (PMID 35811015)
- [S-(1,2-dichlorovinyl)cysteine affects the susceptibility to Lipopolysaccharides] which results in increased expression of PDE10A mRNA (PMID 35811015)
- [S-(1,2-dichlorovinyl)cysteine co-treated with Lipopolysaccharides] results in decreased expression of PDE1B mRNA (PMID 35811015)
- [S-(1,2-dichlorovinyl)cysteine affects the susceptibility to Lipopolysaccharides] which results in increased expression of PDE3A mRNA (PMID 35811015)
- Bresol inhibits the reaction [Lipopolysaccharides results in increased expression of PDE4B mRNA] (PMID 21854221)
- Plant Extracts affects the reaction [Lipopolysaccharides affects the expression of PDE4B mRNA] (PMID 28070326)
- S-(1,2-dichlorovinyl)cysteine inhibits the reaction [Lipopolysaccharides results in increased expression of PDE4B mRNA] (PMID 35811015)
- [S-(1,2-dichlorovinyl)cysteine affects the susceptibility to Lipopolysaccharides] which results in increased expression of PDE5A mRNA (PMID 35811015)
- [S-(1,2-dichlorovinyl)cysteine co-treated with Lipopolysaccharides] results in increased expression of PDE5A mRNA (PMID 35811015)
- [S-(1,2-dichlorovinyl)cysteine affects the susceptibility to Lipopolysaccharides] which results in increased expression of PDE7B mRNA (PMID 35811015)
- [S-(1,2-dichlorovinyl)cysteine co-treated with Lipopolysaccharides] results in decreased expression of PDE7B mRNA (PMID 35811015)
- S-(1,2-dichlorovinyl)cysteine inhibits the reaction [Lipopolysaccharides results in increased expression of PDE8A mRNA] (PMID 35811015)
- Lipopolysaccharides promotes the reaction [TGFB1 results in increased expression of PDGFB mRNA] (PMID 22004089)
- Lipopolysaccharides promotes the reaction [TGFB1 results in increased expression of PDGFB protein] (PMID 22004089)
- [nickel chloride co-treated with Lipopolysaccharides] results in increased secretion of PDGFB protein (PMID 18437699)
- S-(1,2-dichlorovinyl)cysteine inhibits the reaction [Lipopolysaccharides results in increased expression of PDGFB mRNA] (PMID 35811015)
- [S-(1,2-dichlorovinyl)cysteine affects the susceptibility to Lipopolysaccharides] which results in increased expression of PDGFRA mRNA (PMID 35811015)
- [S-(1,2-dichlorovinyl)cysteine affects the susceptibility to Lipopolysaccharides] which results in increased expression of PDGFRB mRNA (PMID 35811015)
- [S-(1,2-dichlorovinyl)cysteine affects the susceptibility to Lipopolysaccharides] which results in increased expression of PDGFRL mRNA (PMID 35811015)
- [S-(1,2-dichlorovinyl)cysteine affects the susceptibility to Lipopolysaccharides] which results in increased expression of PDK2 mRNA (PMID 35811015)
- [S-(1,2-dichlorovinyl)cysteine co-treated with Lipopolysaccharides] results in decreased expression of PDK3 mRNA (PMID 35811015)
- [S-(1,2-dichlorovinyl)cysteine affects the susceptibility to Lipopolysaccharides] which results in increased expression of PDK4 mRNA (PMID 35811015)
- [S-(1,2-dichlorovinyl)cysteine co-treated with Lipopolysaccharides] results in decreased expression of PDK4 mRNA (PMID 35811015)
- [S-(1,2-dichlorovinyl)cysteine affects the susceptibility to Lipopolysaccharides] which results in increased expression of PDLIM1 mRNA (PMID 35811015)
- [S-(1,2-dichlorovinyl)cysteine co-treated with Lipopolysaccharides] results in decreased expression of PDLIM1 mRNA (PMID 35811015)
- [S-(1,2-dichlorovinyl)cysteine affects the susceptibility to Lipopolysaccharides] which results in increased expression of PDLIM2 mRNA (PMID 35811015)
- Amino Acids, Peptides, and Proteins inhibits the reaction [Lipopolysaccharides results in increased phosphorylation of PDPK1 protein] (PMID 22003094)
- [S-(1,2-dichlorovinyl)cysteine affects the susceptibility to Lipopolysaccharides] which results in increased expression of PDSS1 mRNA (PMID 35811015)
- [S-(1,2-dichlorovinyl)cysteine affects the susceptibility to Lipopolysaccharides] which results in increased expression of PDZD2 mRNA (PMID 35811015)
- [S-(1,2-dichlorovinyl)cysteine co-treated with Lipopolysaccharides] results in decreased expression of PDZD7 mRNA (PMID 35811015)
- [S-(1,2-dichlorovinyl)cysteine affects the susceptibility to Lipopolysaccharides] which results in increased expression of PEAK1 mRNA (PMID 35811015)
- [S-(1,2-dichlorovinyl)cysteine affects the susceptibility to Lipopolysaccharides] which results in increased expression of PEAK3 mRNA (PMID 35811015)
- [S-(1,2-dichlorovinyl)cysteine co-treated with Lipopolysaccharides] results in decreased expression of PEAK3 mRNA (PMID 35811015)
- [S-(1,2-dichlorovinyl)cysteine co-treated with Lipopolysaccharides] results in decreased expression of PECAM1 mRNA (PMID 35811015)
- [S-(1,2-dichlorovinyl)cysteine co-treated with Lipopolysaccharides] results in decreased expression of PECR mRNA (PMID 35811015)
- [S-(1,2-dichlorovinyl)cysteine affects the susceptibility to Lipopolysaccharides] which results in increased expression of PELI1 mRNA (PMID 35811015)
- [S-(1,2-dichlorovinyl)cysteine co-treated with Lipopolysaccharides] results in increased expression of PELI1 mRNA (PMID 35811015)
- [S-(1,2-dichlorovinyl)cysteine affects the susceptibility to Lipopolysaccharides] which results in increased expression of PELI3 mRNA (PMID 35811015)
- [S-(1,2-dichlorovinyl)cysteine co-treated with Lipopolysaccharides] results in decreased expression of PELI3 mRNA (PMID 35811015)
- [S-(1,2-dichlorovinyl)cysteine affects the susceptibility to Lipopolysaccharides] which results in increased expression of PERP mRNA (PMID 35811015)
- S-(1,2-dichlorovinyl)cysteine inhibits the reaction [Lipopolysaccharides results in decreased expression of PEX11A mRNA] (PMID 35811015)
- [S-(1,2-dichlorovinyl)cysteine affects the susceptibility to Lipopolysaccharides] which results in increased expression of PEX11G mRNA (PMID 35811015)
- [S-(1,2-dichlorovinyl)cysteine affects the susceptibility to Lipopolysaccharides] which results in increased expression of PFKFB4 mRNA (PMID 35811015)
- [S-(1,2-dichlorovinyl)cysteine co-treated with Lipopolysaccharides] results in decreased expression of PGBD5 mRNA (PMID 35811015)
- [S-(1,2-dichlorovinyl)cysteine affects the susceptibility to Lipopolysaccharides] which results in increased expression of PGCKA1 mRNA (PMID 35811015)
- [S-(1,2-dichlorovinyl)cysteine affects the susceptibility to Lipopolysaccharides] which results in increased expression of PGF mRNA (PMID 35811015)
- [S-(1,2-dichlorovinyl)cysteine affects the susceptibility to Lipopolysaccharides] which results in increased expression of PGLYRP2 mRNA (PMID 35811015)
- [S-(1,2-dichlorovinyl)cysteine co-treated with Lipopolysaccharides] results in increased expression of PGLYRP2 mRNA (PMID 35811015)
- [S-(1,2-dichlorovinyl)cysteine co-treated with Lipopolysaccharides] results in decreased expression of PGM5 mRNA (PMID 35811015)
- [Lipopolysaccharides co-treated with Resveratrol] results in decreased expression of PGP mRNA (PMID 26667767)
- [S-(1,2-dichlorovinyl)cysteine affects the susceptibility to Lipopolysaccharides] which results in increased expression of PGPEP1 mRNA (PMID 35811015)
- [S-(1,2-dichlorovinyl)cysteine affects the susceptibility to Lipopolysaccharides] which results in increased expression of PHACTR3 mRNA (PMID 35811015)
- [S-(1,2-dichlorovinyl)cysteine co-treated with Lipopolysaccharides] results in decreased expression of PHACTR3 mRNA (PMID 35811015)
- [S-(1,2-dichlorovinyl)cysteine affects the susceptibility to Lipopolysaccharides] which results in increased expression of PHF24 mRNA (PMID 35811015)
- [S-(1,2-dichlorovinyl)cysteine affects the susceptibility to Lipopolysaccharides] which results in increased expression of PHLDA3 mRNA (PMID 35811015)
- [S-(1,2-dichlorovinyl)cysteine co-treated with Lipopolysaccharides] results in decreased expression of PHLDA3 mRNA (PMID 35811015)
- [S-(1,2-dichlorovinyl)cysteine affects the susceptibility to Lipopolysaccharides] which results in increased expression of PHLDB2 mRNA (PMID 35811015)
- [S-(1,2-dichlorovinyl)cysteine co-treated with Lipopolysaccharides] results in decreased expression of PHOSPHO1 mRNA (PMID 35811015)
- [S-(1,2-dichlorovinyl)cysteine affects the susceptibility to Lipopolysaccharides] which results in increased expression of PI16 mRNA (PMID 35811015)
- [S-(1,2-dichlorovinyl)cysteine co-treated with Lipopolysaccharides] results in decreased expression of PI16 mRNA (PMID 35811015)
- [S-(1,2-dichlorovinyl)cysteine affects the susceptibility to Lipopolysaccharides] which results in increased expression of PI3 mRNA (PMID 35811015)
- [S-(1,2-dichlorovinyl)cysteine co-treated with Lipopolysaccharides] results in increased expression of PI3 mRNA (PMID 35811015)
- [S-(1,2-dichlorovinyl)cysteine co-treated with Lipopolysaccharides] results in decreased expression of PICART1 mRNA (PMID 35811015)
- [S-(1,2-dichlorovinyl)cysteine affects the susceptibility to Lipopolysaccharides] which results in increased expression of PID1 mRNA (PMID 35811015)
- [S-(1,2-dichlorovinyl)cysteine co-treated with Lipopolysaccharides] results in decreased expression of PID1 mRNA (PMID 35811015)
- S-(1,2-dichlorovinyl)cysteine inhibits the reaction [Lipopolysaccharides results in decreased expression of PIERCE2 mRNA] (PMID 35811015)
- [S-(1,2-dichlorovinyl)cysteine affects the susceptibility to Lipopolysaccharides] which results in increased expression of PIK3AP1 mRNA (PMID 35811015)
- [S-(1,2-dichlorovinyl)cysteine co-treated with Lipopolysaccharides] results in decreased expression of PIK3CD mRNA (PMID 35811015)
- [S-(1,2-dichlorovinyl)cysteine affects the susceptibility to Lipopolysaccharides] which results in increased expression of PIM2 mRNA (PMID 35811015)
- [S-(1,2-dichlorovinyl)cysteine co-treated with Lipopolysaccharides] results in increased expression of PIM2 mRNA (PMID 35811015)
- [S-(1,2-dichlorovinyl)cysteine affects the susceptibility to Lipopolysaccharides] which results in increased expression of PIM3 mRNA (PMID 35811015)
- [S-(1,2-dichlorovinyl)cysteine co-treated with Lipopolysaccharides] results in decreased expression of PIMREG mRNA (PMID 35811015)
- [S-(1,2-dichlorovinyl)cysteine affects the susceptibility to Lipopolysaccharides] which results in increased expression of PIP4P2 mRNA (PMID 35811015)
- [S-(1,2-dichlorovinyl)cysteine affects the susceptibility to Lipopolysaccharides] which results in increased expression of PIR mRNA (PMID 35811015)
- [S-(1,2-dichlorovinyl)cysteine co-treated with Lipopolysaccharides] results in increased expression of PIR mRNA (PMID 35811015)
- [S-(1,2-dichlorovinyl)cysteine affects the susceptibility to Lipopolysaccharides] which results in increased expression of PITPNM3 mRNA (PMID 35811015)
- [S-(1,2-dichlorovinyl)cysteine co-treated with Lipopolysaccharides] results in decreased expression of PITPNM3 mRNA (PMID 35811015)
- [S-(1,2-dichlorovinyl)cysteine affects the susceptibility to Lipopolysaccharides] which results in increased expression of PKDCC mRNA (PMID 35811015)
- [S-(1,2-dichlorovinyl)cysteine co-treated with Lipopolysaccharides] results in decreased expression of PKDCC mRNA (PMID 35811015)
- [S-(1,2-dichlorovinyl)cysteine affects the susceptibility to Lipopolysaccharides] which results in increased expression of PKIG mRNA (PMID 35811015)
- [S-(1,2-dichlorovinyl)cysteine affects the susceptibility to Lipopolysaccharides] which results in increased expression of PKLR mRNA (PMID 35811015)
- [S-(1,2-dichlorovinyl)cysteine affects the susceptibility to Lipopolysaccharides] which results in increased expression of PKP1 mRNA (PMID 35811015)
- [S-(1,2-dichlorovinyl)cysteine co-treated with Lipopolysaccharides] results in decreased expression of PKP1 mRNA (PMID 35811015)
- [Lipopolysaccharides co-treated with Resveratrol] results in decreased expression of PKP2 mRNA (PMID 26667767)
- [S-(1,2-dichlorovinyl)cysteine co-treated with Lipopolysaccharides] results in increased expression of PKP2 mRNA (PMID 35811015)
- [S-(1,2-dichlorovinyl)cysteine affects the susceptibility to Lipopolysaccharides] which results in increased expression of PKP3 mRNA (PMID 35811015)
- Beclomethasone inhibits the reaction [Lipopolysaccharides results in increased expression of PLA1A mRNA] (PMID 20573295)
- Dexamethasone inhibits the reaction [Lipopolysaccharides results in increased expression of PLA1A mRNA] (PMID 20573295)
- Methotrexate inhibits the reaction [Lipopolysaccharides results in increased expression of PLA1A mRNA] (PMID 20573295)
- Methylprednisolone inhibits the reaction [Lipopolysaccharides results in increased expression of PLA1A mRNA] (PMID 20573295)
- Prednisolone inhibits the reaction [Lipopolysaccharides results in increased expression of PLA1A mRNA] (PMID 20573295)
- [S-(1,2-dichlorovinyl)cysteine affects the susceptibility to Lipopolysaccharides] which results in increased expression of PLA1A mRNA (PMID 35811015)
- [S-(1,2-dichlorovinyl)cysteine co-treated with Lipopolysaccharides] results in increased expression of PLA1A mRNA (PMID 35811015)
- [S-(1,2-dichlorovinyl)cysteine affects the susceptibility to Lipopolysaccharides] which results in increased expression of PLA2G15 mRNA (PMID 35811015)
- Beclomethasone inhibits the reaction [Lipopolysaccharides results in increased expression of PLA2G4A mRNA] (PMID 20573295)
- Dexamethasone inhibits the reaction [Lipopolysaccharides results in increased expression of PLA2G4A mRNA] (PMID 20573295)
- glucosamine 6-O-sulfate inhibits the reaction [Lipopolysaccharides results in increased expression of PLA2G4A mRNA] (PMID 21877189)
- glucosamine 6-O-sulfate inhibits the reaction [Lipopolysaccharides results in increased expression of PLA2G4A protein] (PMID 21877189)
- Methylprednisolone inhibits the reaction [Lipopolysaccharides results in increased expression of PLA2G4A mRNA] (PMID 20573295)
- Prednisolone inhibits the reaction [Lipopolysaccharides results in increased expression of PLA2G4A mRNA] (PMID 20573295)
- [S-(1,2-dichlorovinyl)cysteine co-treated with Lipopolysaccharides] results in decreased expression of PLA2G5 mRNA (PMID 35811015)
- Lipopolysaccharides results in increased expression of and results in increased activity of PLA2G7 protein (PMID 21176638)
- SB 203580 inhibits the reaction [Lipopolysaccharides results in increased expression of PLA2G7 protein] (PMID 21176638)
- Simvastatin inhibits the reaction [Lipopolysaccharides results in increased expression of and results in increased activity of PLA2G7 protein] (PMID 21176638)
- Simvastatin inhibits the reaction [Lipopolysaccharides results in increased expression of PLA2G7 mRNA] (PMID 21176638)
- [S-(1,2-dichlorovinyl)cysteine affects the susceptibility to Lipopolysaccharides] which results in increased expression of PLAC8 mRNA (PMID 35811015)
- [S-(1,2-dichlorovinyl)cysteine co-treated with Lipopolysaccharides] results in increased expression of PLAT mRNA (PMID 35811015)
- S-(1,2-dichlorovinyl)cysteine inhibits the reaction [Lipopolysaccharides results in increased expression of PLAT mRNA] (PMID 35811015)
- Plant Extracts affects the reaction [Lipopolysaccharides affects the expression of PLAU mRNA] (PMID 28070326)
- Lipopolysaccharides promotes the reaction [Sevoflurane results in increased expression of PLAUR mRNA] (PMID 35953652)
- [S-(1,2-dichlorovinyl)cysteine affects the susceptibility to Lipopolysaccharides] which results in increased expression of PLBD1-AS1 mRNA (PMID 35811015)
- [S-(1,2-dichlorovinyl)cysteine affects the susceptibility to Lipopolysaccharides] which results in increased expression of PLCXD2 mRNA (PMID 35811015)
- [S-(1,2-dichlorovinyl)cysteine affects the susceptibility to Lipopolysaccharides] which results in increased expression of PLD6 mRNA (PMID 35811015)
- [S-(1,2-dichlorovinyl)cysteine affects the susceptibility to Lipopolysaccharides] which results in increased expression of PLEK mRNA (PMID 35811015)
- [S-(1,2-dichlorovinyl)cysteine affects the susceptibility to Lipopolysaccharides] which results in increased expression of PLEK2 mRNA (PMID 35811015)
- [S-(1,2-dichlorovinyl)cysteine affects the susceptibility to Lipopolysaccharides] which results in increased expression of PLEKHA2 mRNA (PMID 35811015)
- [S-(1,2-dichlorovinyl)cysteine co-treated with Lipopolysaccharides] results in decreased expression of PLEKHA2 mRNA (PMID 35811015)
- S-(1,2-dichlorovinyl)cysteine inhibits the reaction [Lipopolysaccharides results in increased expression of PLEKHA4 mRNA] (PMID 35811015)
- [S-(1,2-dichlorovinyl)cysteine affects the susceptibility to Lipopolysaccharides] which results in increased expression of PLEKHB1 mRNA (PMID 35811015)
- [S-(1,2-dichlorovinyl)cysteine affects the susceptibility to Lipopolysaccharides] which results in increased expression of PLEKHG6 mRNA (PMID 35811015)
- [S-(1,2-dichlorovinyl)cysteine co-treated with Lipopolysaccharides] results in increased expression of PLEKHG6 mRNA (PMID 35811015)
- [S-(1,2-dichlorovinyl)cysteine affects the susceptibility to Lipopolysaccharides] which results in increased expression of PLEKHM3 mRNA (PMID 35811015)
- [S-(1,2-dichlorovinyl)cysteine co-treated with Lipopolysaccharides] results in increased expression of PLEKHM3 mRNA (PMID 35811015)
- [S-(1,2-dichlorovinyl)cysteine affects the susceptibility to Lipopolysaccharides] which results in increased expression of PLIN1 mRNA (PMID 35811015)
- [S-(1,2-dichlorovinyl)cysteine affects the susceptibility to Lipopolysaccharides] which results in increased expression of PLK3 mRNA (PMID 35811015)
